CALD1 (Homo sapiens): relations recorded in PhosphoSitePlus

CALD1 has its phosphorylation controlled by CDK2 [PMID 17924679, 18669648, 18847512, 19276368, 19362540, 19413330 and 17 more]; MAPK1 [PMID 26079947]; MAPK3 [PMID 10514499, 10712263, 10751321, 11983427, 15956760, 16289153 and 27 more]; PAK2 [PMID 16800003, 20128924].